# PHLPP1 (PH domain and leucine rich repeat protein phosphatase 1)

Organism: Homo sapiens
Source: DEPOD

Protein substrates and sites (7):
- AKT1 (AKT serine/threonine kinase 1): Ser-473 HFPQFsYSASG (in vitro and in vivo); PMID 15808505
- AKT2 (AKT serine/threonine kinase 2): Ser-474 HFPQFsYSASI (in vitro and in vivo); PMID 17386267, 19261608
- AKT3 (AKT serine/threonine kinase 3): Ser-472 HFPQFsYSASG (in vitro and in vivo); PMID 17386267, 19261608
- PRKCA (protein kinase C alpha): Ser-657 DFEGFsYVNPQ (in vitro and in vivo); PMID 18162466
- PRKCB (protein kinase C beta): Ser-660 in Isoform Beta-II EFEGFsFVNSE (in vitro and in vivo); PMID 18162466
- RPS6KB1 (ribosomal protein S6 kinase B1): Thr-252, Thr-412 GTVTHtFCGTI, VFLGFtYVAPS (in vitro); PMID 21986499
- STK4 (serine/threonine kinase 4): Thr-387 KRRDEtMQPAK (in vitro and in vivo); PMID 20513427
